Effect of ZNFs on CRC metastasis‐related pathways [46, 47, 51, 52, 55]
Research Progress on the Role of Zinc Finger Protein in Colorectal Cancer. Tang Yu, et al. Cancer Rep (Hoboken). 2025 Mar;8(3). PMC11908617, F4

Effect of ZNFs on CRC metastasis‐related pathways [46, 47, 51, 52, 55]. Zinc finger protein plays an important role in the occurrence and development of CRC, and promotes the metastasis and invasion of CRC by activating some tumor‐related signaling pathways. For example, increased expression of ZFP57 activates tumor stemness signaling; ZNF281, ZNF276, and ZNF334 could activate WNT/ β‐catenin signaling pathway, ZNF460 could activate jak‐stat signaling pathway, ZNF384 could activate MMPs signaling pathway, ZNF326 could activate EMT signaling pathway. The activation of these pathways has an important link with the metastasis and invasion of CRC

Candidate Homo sapiens genes, from OCR of the figure and alias matching: ZFP57, ZNF281, ZNF276, ZNF334, ZNF460, ZNF384, CTNNB1, ZNF326
